MNXR178304: RXN-9122.c

Reaction: 1,5,7-trihydroxy-6-methoxy-2-methylanthraquinone = robustaquinone D
Not balanced or not checked.

The same reaction in each source database:
- ModelSEED rxn28440 (RXN-9122.c): 1,7-dihydroxy-6-methoxy-2-methylanthraquinone = 1,5,7-trihydroxy-6-methoxy-2-methylanthraquinone
